MNXR115460: tubulinyl-Tyr carboxypeptidase

Reaction: a tubulin (MNXM732689) + L-tyrosine (MNXM76) = tyrosinated tubulin (MNXM732691) + H2O (WATER)
Mass and charge balanced.
EC numbers: 3.4.17.17 (tubulinyl-Tyr carboxypeptidase)

The same reaction in each source database:
- MetaCyc 3.4.17.17-RXN: tyrosinated tubulin + H2O => a tubulin + L-tyrosine
